Causal activity model. Organism: Homo sapiens.

1. adrenergic receptor activity, enabled by DRD4 [direct assay: PMID 9042615]
   input: GNAI1 [PMID 37221270]; (R)-adrenaline(1+) [PMID 9042615]
   occurs in: plasma membrane [PMID 8413587]
   part of: adenylate cyclase-inhibiting G protein-coupled receptor signaling pathway [PMID 37221270]
   directly positively regulates (+) step 2 (GNAI1 G protein activity) [direct assay: PMID 37963465]

2. G protein activity, enabled by GNAI1 [direct assay: PMID 33762731]
   occurs in: cytoplasmic side of plasma membrane [PMID 17635935]
   part of: adenylate cyclase-inhibiting G protein-coupled receptor signaling pathway [PMID 37221270]
   directly negatively regulates (-) step 3 (ADCY6 adenylate cyclase activity) [sequence similarity: GO_REF:0000024]

3. adenylate cyclase activity, enabled by ADCY6 [direct assay: PMID 17916776, PMID 23842570]
   output: 3',5'-cyclic AMP [PMID 17916776, PMID 23842570]
   part of: adenylate cyclase-inhibiting G protein-coupled receptor signaling pathway [GO_REF:0000024]

Gene products: ADCY6, DRD4, GNAI1

Model: DRD4-mediated signaling via G-alpha-i (inhibitory), inhibiting adenylate cyclase) following activation by adrenaline (Human).